# NADH-quinone oxidoreductase subunit F
KEGG ortholog K00335
Symbol: nuoF
EC: 7.1.1.2

[Reactions catalysed]
Ubiquinone + NADH + H+ + 4 H+ <=> Ubiquinol + NAD+ + 4 H+ (R11945)
Ubiquinol + Acceptor <=> Ubiquinone + Reduced acceptor (R02166)

[Pathways]
Oxidative phosphorylation (map00190)
Metabolic pathways (map01100)

[Modules]
NADH:quinone oxidoreductase, prokaryotes (M00144)

[Functional classification]
Enzymes > 7. Translocases > 7.1  Catalysing the translocation of protons > 7.1.1  Linked to oxidoreductase reactions > 7.1.1.2  NADH:ubiquinone reductase (H+-translocating)

[Genes in model organisms]
Escherichia coli K-12 MG1655: nuoF
Mycobacterium tuberculosis H37Rv: nuoF
Pseudomonas aeruginosa PAO1: nuoF

[Cross-references]
COG: COG1894
GO: 0008137
TC: 3.D.1

[References]
Bongaerts J et al. Transcriptional regulation of the proton translocating NADH dehydrogenase genes (nuoA-N) of Escherichia coli by electron acceptors, electron donors and gene regulators. Mol Microbiol 16:521-34 (1995) PMID:7565112
Weidner U et al. The gene locus of the proton-translocating NADH: ubiquinone oxidoreductase in Escherichia coli. Organization of the 14 genes and relationship between the derived proteins and subunits of mitochondrial complex I. J Mol Biol 233:109-22 (1993) PMID:7690854
